Daunomycin (cpd01310) in ModelSEED biochemistry

formula C27H30NO10, charge 1, mass 528.0; SMILES COc1cccc2c(O)c3c(c(O)c12)C(=O)C1=C(C[C@@](O)(C(C)=O)C[C@@H]1O[C@H]1C[C@H]([NH3+])[C@H](O)[C@H](C)O1)C3=O; InChIKey YSTRWQVEZGVBLR-VGBVRHCVSA-O

Synonyms: (1S,3S)-3-acetyl-3,5,12-trihydroxy-10-methoxy-6,11-dioxo-1,2,3,4,6,11-hexahydrotetracen-1-yl 3-ammmonio-2,3,6-trideoxy-alpha-L-lyxo-hexopyranoside; (1S,3S)-3-acetyl-3,5,12-trihydroxy-10-methoxy-6,11-dioxo-1,2,3,4,6,11-hexahydrotetracen-1-yl 3-azaniumyl-2,3,6-trideoxy-alpha-L-lyxo-hexopyranoside; Daunorubicin; daunorubicin; daunorubicin (+1); daunorubicin cation; rubidomycin

KEGG C01907; MetaCyc CPD-13962; ChEBI 64677

Formed in:
- 13-Dihydrodaunorubicin => 2 H+ + Daunomycin (rxn04521)
- Carminomycin <=> Daunomycin (rxn04525, EC 2.1.1.-)
- (13S)-13-Dihydrodaunorubicin => 2 H+ + Daunomycin (rxn04526)
- H2O [inside] + ATP [inside] + Daunomycin [inside] => ADP [inside] + Phosphate [inside] + H+ [inside] + Daunomycin [outside] (rxn18786, EC 3.6.3.44)
- NADPH + O2 + H+ + 13-Dihydrodaunorubicin => 2 H2O + NADP + Daunomycin (rxn39754, EC 1.14.13.181)
- S-Adenosyl-L-methionine + Carminomycin <=> S-Adenosyl-homocysteine + H+ + Daunomycin (rxn39758, EC 2.1.1.292)
Consumed in:
- Daunomycin => Adriamycin (rxn04522)
- NADPH + O2 + H+ + Daunomycin => H2O + NADP + Adriamycin (rxn39755)
- NADPH + H+ + Daunomycin <=> NADP + 13-Dihydrodaunorubicin (rxn55478)